# aryl hydrocarbon receptor
KEGG ortholog K09093
Symbol: AHR

## Pathways
Th17 cell differentiation (map04659)
Cushing syndrome (map04934)
Chemical carcinogenesis - receptor activation (map05207)
Chemical carcinogenesis - reactive oxygen species (map05208)

## Diseases
Retinitis pigmentosa (H00527)
Foveal hypoplasia (H01256)

## Functional classification
KEGG Orthology (KO) > Brite Hierarchies > Protein families: genetic information processing > Transcription factors
Transcription factors > Eukaryotic type > Basic helix-loop-helix (bHLH) > Factors with PAS domain

## Genes in model organisms
Homo sapiens (human): AHR
Mus musculus (house mouse): Ahr
Rattus norvegicus (rat): Ahr
Danio rerio (zebrafish): ahr1b

## References
Itoh S and Kamataki T. Human Ah receptor cDNA: analysis for highly conserved sequences. Nucleic Acids Res 21:3578 (1993) PMID:8393992
